monodehydro-L-ascorbate radical(out) + L-ascorbate(in) = monodehydro-L-ascorbate radical(in) + L-ascorbate(out)
Rhea reaction RHEA:66524

Left side:
- monodehydro-L-ascorbate radical [monodehydro-L-ascorbate(1−)] (outside): CHEBI:59513; formula C6H6O6, charge -1; SMILES [O]C1=C([O-])C(=O)O[C@@H]1[C@@H](O)CO
- L-ascorbate (inside): CHEBI:38290; formula C6H7O6, charge -1; SMILES O=C1O[C@H]([C@@H](O)CO)C([O-])=C1O
Right side:
- monodehydro-L-ascorbate radical [monodehydro-L-ascorbate(1−)] (inside): CHEBI:59513; formula C6H6O6, charge -1; SMILES [O]C1=C([O-])C(=O)O[C@@H]1[C@@H](O)CO
- L-ascorbate (outside): CHEBI:38290; formula C6H7O6, charge -1; SMILES O=C1O[C@H]([C@@H](O)CO)C([O-])=C1O
Reaction SMILES (left to right): [H][C@]1([C@@H](O)CO)OC(=O)C([O-])=C1[O].[H][C@]1([C@@H](O)CO)OC(=O)C(O)=C1[O-]>>[H][C@]1([C@@H](O)CO)OC(=O)C([O-])=C1[O].[H][C@]1([C@@H](O)CO)OC(=O)C(O)=C1[O-]
Status: approved, transport across a membrane, chemically balanced.
Gene Ontology function: GO:0140575 transmembrane monodehydroascorbate reductase activity

Enzymes curated in Swiss-Prot (21 proteins, 11 organisms):
- Bos taurus (Bovine): CYB561, Transmembrane ascorbate-dependent reductase CYB561 (P10897; experimental; PMID:1623014, PMID:18501187, PMID:3597367); CYB561D2, Transmembrane reductase CYB561D2 (Q5E965; physiological direction left-to-right; by similarity)
- Homo sapiens (Human): CYB561D2, Transmembrane reductase CYB561D2 (O14569; physiological direction left-to-right; experimental; PMID:23235316, PMID:23641721); CYB561, Transmembrane ascorbate-dependent reductase CYB561 (P49447; by similarity); CYBRD1, Plasma membrane ascorbate-dependent reductase CYBRD1 (Q53TN4; experimental; PMID:17068337); CYB561D1, Probable transmembrane reductase CYB561D1 (Q8N8Q1; curator inference)
- Caenorhabditis elegans: F55H2.5, Putative transmembrane ascorbate-dependent reductase CYB561 homolog (P34465; physiological direction left-to-right; by similarity)
- Danio rerio (Zebrafish) (Brachydanio rerio): cybrd1, Plasma membrane ascorbate-dependent reductase CYBRD1 (Q503V1; by similarity)
- Mus musculus (Mouse): Cyb561d1, Probable transmembrane reductase CYB561D1 (A2AE42; curator inference); Cyb561, Transmembrane ascorbate-dependent reductase CYB561 (Q60720; curator inference; PMID:16256064); Cybrd1, Plasma membrane ascorbate-dependent reductase CYBRD1 (Q925G2; by similarity); Cyb561d2, Transmembrane reductase CYB561D2 (Q9WUE3; physiological direction left-to-right; by similarity)
- Ovis aries (Sheep): CYB561, Transmembrane ascorbate-dependent reductase CYB561 (Q95204; physiological direction left-to-right; by similarity)
- Pongo abelii (Sumatran orangutan) (Pongo pygmaeus abelii): CYBRD1, Plasma membrane ascorbate-dependent reductase CYBRD1 (Q5RAJ4; by similarity); CYB561, Transmembrane ascorbate-dependent reductase CYB561 (Q5RCZ2; physiological direction left-to-right; by similarity)
- Rattus norvegicus (Rat): Cybrd1, Plasma membrane ascorbate-dependent reductase CYBRD1 (Q5RKJ2; by similarity); Cyb561d2, Transmembrane reductase CYB561D2 (Q641Y1; physiological direction left-to-right; by similarity)
- Sus scrofa (Pig): CYB561, Transmembrane ascorbate-dependent reductase CYB561 (Q95245; physiological direction left-to-right; by similarity)
- Xenopus laevis (African clawed frog): cybrd1, Plasma membrane ascorbate-dependent reductase CYBRD1 (Q6DDR3; by similarity); cyb561, Transmembrane ascorbate-dependent reductase CYB561 (Q91577; physiological direction left-to-right; by similarity)
- Xenopus tropicalis (Western clawed frog) (Silurana tropicalis): cybrd1, Plasma membrane ascorbate-dependent reductase CYBRD1 (Q5CZL8; by similarity)

Literature: PMID:1623014, PMID:3296905
